Reaction: hydrogencarbonate (MNXM1094693) [side 1] + torasemide (MNXM87473) [side 2] = hydrogencarbonate (MNXM1094693) [side 2] + torasemide (MNXM87473) [side 1]
Mass and charge balanced. Transport between compartments.
Compounds:
- hydrogencarbonate (MNXM1094693; chebi:17544), CHO3, charge -1, SMILES [H]OC(=O)[O-]
- torasemide (MNXM87473; chebi:9637), C16H20N4O3S, charge 0, SMILES CC1=CC=CC(NC2=C(S(=O)(=O)NC(=O)NC(C)C)C=NC=C2)=C1

The same reaction in each source database:
- BiGG: Bicarbonate [extracellular] + Torasemide [cytosol] = Bicarbonate [cytosol] + Torasemide [extracellular]
- VMH: Bicarbonate [cytosol] + Torasemide [extracellular] => Bicarbonate [extracellular] + Torasemide [cytosol]

Names: Uptake of torasemide into enterocytes via antiport

Source identifiers: BiGG TMDOATPtsc, VMH TMDOATPtsc
MetaNetX MNXR163009
